MNXR166682: unsaturated rhamnogalacturonyl hydrolase

Reaction: L-rhamnopyranose + 5-dehydro-4-deoxy-D-glucuronate = 2-O-(4-deoxy-beta-L-threo-hex-4-enopyranuronosyl)-alpha-L-rhamnose + H2O
Mass and charge balanced.
Compounds:
- L-rhamnopyranose (MNXM1364300; chebi:62346), C6H12O5, charge 0, SMILES C[C@@H]1OC(O)[C@H](O)[C@H](O)[C@H]1O
- 5-dehydro-4-deoxy-D-glucuronate (MNXM729033; chebi:17117), C6H7O6, charge -1, SMILES O=C[C@H](O)[C@@H](O)CC(=O)C(=O)[O-]
- 2-O-(4-deoxy-beta-L-threo-hex-4-enopyranuronosyl)-alpha-L-rhamnose (MNXM3469; chebi:62478), C12H17O10, charge -1, SMILES C[C@@H]1O[C@@H](O)[C@H](O[C@H]2OC(C(=O)[O-])=C[C@H](O)[C@H]2O)[C@H](O)[C@H]1O
- H2O (WATER; mnx:WATER), H2O, charge 0, SMILES [H]O[H]
EC numbers: 3.2.1.172 (unsaturated rhamnogalacturonyl hydrolase)

The same reaction in each source database:
- Rhea 30927: 2-O-(4-deoxy-beta-L-threo-hex-4-enopyranuronosyl)-alpha-L-rhamnose + H2O = 5-dehydro-4-deoxy-D-glucuronate + L-rhamnopyranose
